cortisone(in) + ATP + H2O = cortisone(out) + ADP + phosphate + H(+)
Rhea reaction RHEA:86987

Left side:
- cortisone (inside): CHEBI:16962; formula C21H28O5, charge 0; SMILES C[C@]12CCC(=O)C=C1CC[C@@H]1[C@@H]2C(=O)C[C@@]2(C)[C@H]1CC[C@]2(O)C(=O)CO
- ATP [ATP(4−)]: CHEBI:30616; formula C10H12N5O13P3, charge -4; SMILES Nc1ncnc2c1ncn2[C@@H]1O[C@H](COP(=O)([O-])OP(=O)([O-])OP(=O)([O-])[O-])[C@@H](O)[C@H]1O
- H2O [water]: CHEBI:15377; formula H2O, charge 0; SMILES O
Right side:
- cortisone (outside): CHEBI:16962; formula C21H28O5, charge 0; SMILES C[C@]12CCC(=O)C=C1CC[C@@H]1[C@@H]2C(=O)C[C@@]2(C)[C@H]1CC[C@]2(O)C(=O)CO
- ADP [ADP(3−)]: CHEBI:456216; formula C10H12N5O10P2, charge -3; SMILES Nc1ncnc2c1ncn2[C@@H]1O[C@H](COP(=O)([O-])OP(=O)([O-])[O-])[C@@H](O)[C@H]1O
- phosphate [hydrogenphosphate]: CHEBI:43474; formula HO4P, charge -2; SMILES O=P([O-])([O-])O
- H(+) [hydron]: CHEBI:15378; formula H, charge 1; SMILES [H+]
Status: approved, transport across a membrane, chemically balanced.

Literature: PMID:11356720, PMID:14661924
